Kinase: WNK1 (WNK lysine deficient protein kinase 1)
Organism: Homo sapiens
Source: PhosphoSitePlus kinase-substrate dataset
Notation: residue and position, then seven residues on each side, with modifiable residues in lower case

Substrates (5):
- OXSR1 (oxidative stress responsive kinase 1): S325 VRRVPGssGRLHKtE (in vitro); T185 TRNKVRktFVGtPCW in Pkinase (in vitro)
- SLC12A6 (solute carrier family 12 member 6): T991 SAYTYERtLMMEQRS in SLC12 (in vivo); T1048 YQEKVHMtWTKDKYM in SLC12 (in vivo)
- PCF11 (PCF11 cleavage and polyadenylation factor subunit): S120 KSLFKLRstWDEIFP in CID (in vivo and in vitro); T121 SLFKLRstWDEIFPL in CID (in vivo and in vitro)
- STK39 (serine/threonine kinase 39): T231 tRNKVRktFVGtPCW in Pkinase (in vitro); S371 VRRVPGssGHLHKTE (in vitro)
- WNK1 (WNK lysine deficient protein kinase 1): S382 kRAsFAKsVIGTPEF in Pkinase (in vivo and in vitro)
